Major calcium channels, pumps, exchangers and sensors in mammalian cells
Calcium Signaling in Brain Cancers: Roles and Therapeutic Targeting. Ahmed Maklad, et al. Cancers (Basel). 2019 Feb;11(2):145. PMC6406375, F1

Schematic representation of major calcium channels, pumps, exchangers and sensors in mammalian cells. Ca2+ influx is mediated by plasma membrane channels including transient receptor potential (TRP) channels, voltage-gated calcium channels (VGCC), ligand-gated ionotropic P2X receptors, mechanosensitive Piezo channels, and store-operated Ca2+ entry pathway mediated by stromal interaction molecule 1 (STIM1) sensor and ORAI1 channels. Distribution of Ca2+ against a chemical gradient across cell compartments is regulated by Ca2+ pumps including the plasma membrane Ca2+-ATPase (PMCA), Sarcoplasmic/endoplasmic reticulum Ca2+-ATPase (SERCA), and Golgi network secretory pathway Ca2+/Mn2+-ATPase (SPCA). The endoplasmic reticulum (ER) Ca2+ channels include ryanodine receptor (RYR) and inositol 1,4,5-trisphosphate (IP3) receptor (IP3R); the latter is activated by IP3 ligand produced by the plasma membrane G protein-coupled receptor (GPCR) via Gaq and phospholipase C-β (PLCβ) proteins. Two-pore channels (TPC) regulate Ca2+ release from the endolysosomal system. Mitochondrial Ca2+ levels are controlled by mitochondrial calcium uniporter (MCU) complex, and mitochondrial Na+/Ca2+ exchanger (NCLX).

Possible Homo sapiens genes, matched automatically to the figure's text: ORAI1, STIM1, MCU, CAD, CA1
